hypothetical protein (PA1214)

Organism: Pseudomonas aeruginosa PAO1
Location: Cytoplasmic
General function: metabolic process, asparagine biosynthetic process
Specific function: asparagine synthase (glutamine-hydrolyzing) activity

Gene Ontology
Function: asparagine synthase (glutamine-hydrolyzing) activity
Process: metabolic process; asparagine biosynthetic process